Organism: Shigella flexneri

Member: Thymidylate synthase, gene thyA (SF2837), UniProt P48464, EC 2.1.1.45
  dUMP + (6R)-5,10-methylene-5,6,7,8-tetrahydrofolate = 7,8-dihydrofolate + dTMP [RHEA:12104]
  Location: Cytoplasm
  Function: Catalyzes the reductive methylation of 2'-deoxyuridine-5'-monophosphate (dUMP) to 2'-deoxythymidine-5'-monophosphate (dTMP) while utilizing 5,10-methylenetetrahydrofolate (mTHF) as the methyl donor and reductant in the reaction, yielding dihydrofolate (DHF) as a by-product. This enzymatic reaction provides an intracellular de novo source of dTMP, an essential precursor for DNA biosynthesis.
  Evidence for the pathway: by sequence model
Member: Thymidylate kinase, gene tmk (SF1102), UniProt P0A721, EC 2.7.4.9
  dTMP + ATP = dTDP + ADP [RHEA:13517]
  Function: Catalyzes the reversible phosphorylation of deoxythymidine monophosphate (dTMP) to deoxythymidine diphosphate (dTDP), using ATP as its preferred phosphoryl donor. Situated at the junction of both de novo and salvage pathways of deoxythymidine triphosphate (dTTP) synthesis, is essential for DNA synthesis and cellular growth (By similarity).

Pathway: dTTP biosynthesis (pyrimidine metabolism) in Shigella flexneri.
